Pseudomonas aeruginosa UCBPP-PA14 (BioModels MODEL2106110001): Glycerophospholipid metabolism
Organism: Pseudomonas aeruginosa UCBPP-PA14
67 reactions and 23 genes.

reaction | equation | compartment | EC | gene rule | PMID
Glycerophosphodiester phosphodiesterase (Glycerophosphoglycerol) | H2O + Glycerophosphoglycerol => Glycerol-3-phosphate + Glycerol | cytosol | 3.1.4.46 | PA14_34250 or glpQ [PA14_04550] | -
sn-Glycerol-3-phosphate:(acceptor) 2-oxidoreductase | FAD + Glycerol-3-phosphate <=> Glycerone-phosphate + FADH2 | cytosol | 1.1.99.5 | glpD [PA14_17930] or glpD2 [PA14_24950] | -
sn-Glycerol-3-phosphate:NAD+ 2-oxidoreductase | NADH + H+ + Glycerone-phosphate => NAD + Glycerol-3-phosphate | cytosol | 1.1.1.261, 1.1.1.94 | gpsA [PA14_43640] | -
CDPdiacylglycerol:sn-glycerol-3-phosphate 3-phosphatidyltransferase reversible | Glycerol-3-phosphate + CDP-diacylglycerol => CMP + Phosphatidylglycerophosphate | cytosol | 2.7.8.5 | pgsA [PA14_30670] | -
Phosphatidylglycerophosphate phosphohydrolase | H2O + Phosphatidylglycerophosphate => Phosphate + Phosphatidylglycerol | cytosol | 3.1.3.27 | pgpA [PA14_11470] | -
cardiolipin synthetase | CDP-diacylglycerol + Phosphatidylglycerol => CMP + Cardiolipin | cytosol | 2.7.8.- | ybhO [PA14_36690] | -
cardiolipin synthase reversible | 2 Phosphatidylglycerol => Glycerol + Cardiolipin | cytosol | 2.7.8.- | cls [PA14_71220] | -
cardiolipin synthase (periplasmic, n-C16:0) | 2 Phosphatidylglycerol dihexadecanoyl <=> Glycerol + cardiolipin tetrahexadecanoyl | cytosol | 2.7.8.- | ybhO [PA14_36690] or cls [PA14_71220] | -
cardiolipin synthase (periplasmic, n-C16:1) | 2 Phosphatidylglycerol dihexadec-9-enoyl <=> Glycerol + cardiolipin tetrahexadec-9-enoyl | cytosol | 2.7.8.- | ybhO [PA14_36690] or cls [PA14_71220] | -
cardiolipin synthase (periplasmic, n-C18:0) | 2 Phosphatidylglycerol dioctadecanoyl <=> Glycerol + cardiolipin tetraoctadecanoyl | cytosol | 2.7.8.- | ybhO [PA14_36690] or cls [PA14_71220] | -
cardiolipin synthase (periplasmic, n-C18:1) | 2 Phosphatidylglycerol dioctadec-11-enoyl <=> Glycerol + cardiolipin tetraoctadec-11-enoyl | cytosol | 2.7.8.- | ybhO [PA14_36690] or cls [PA14_71220] | -
Phosphatidylglycerol cholinephosphohydrolase | H2O + Phosphatidylglycerol => Glycerol-3-phosphate + 1,2-Diacyl-sn-glycerol | cytosol | 3.1.4.3 | plcN [PA14_21110] or plcH [PA14_53360] | -
Phosphatidylglycerol synthase (n-C12:0) | Glycerol-3-phosphate + CDP-1,2-didodecanoylglycerol <=> CMP + Phosphatidylglycerophosphate didodecanoyl | cytosol | 2.7.8.5 | pgsA [PA14_30670] | -
phosphatidylglycerol phosphate phosphatase (n-C14:0) | H2O + Phosphatidylglycerophosphate didodecanoyl => Phosphate + H+ + Phosphatidylglycerol didodecanoyl | cytosol | 3.1.3.27 | pgpA [PA14_11470] | -
Phosphatidylglycerol synthase (n-C14:0) | Glycerol-3-phosphate + CDP-1,2-ditetradecanoylglycerol <=> CMP + Phosphatidylglycerophosphate ditetradecanoyl | cytosol | 2.7.8.5 | pgsA [PA14_30670] | -
phosphatidylglycerol phosphate phosphatase (n-C14:0) | H2O + Phosphatidylglycerophosphate ditetradecanoyl => Phosphate + H+ + Phosphatidylglycerol ditetradecanoyl | cytosol | 3.1.3.27 | pgpA [PA14_11470] | -
Phosphatidylglycerol synthase (n-C14:1) | Glycerol-3-phosphate + CDP-1,2-ditetradec-7-enoylglycerol <=> CMP + Phosphatidylglycerophosphate ditetradec-7-enoyl | cytosol | 2.7.8.5 | pgsA [PA14_30670] | -
phosphatidylglycerol phosphate phosphatase (n-C14:1) | H2O + Phosphatidylglycerophosphate ditetradec-7-enoyl => Phosphate + H+ + Phosphatidylglycerol ditetradec-7-enoyl | cytosol | 3.1.3.27 | pgpA [PA14_11470] | -
Phosphatidylglycerol synthase (n-C16:0) | Glycerol-3-phosphate + CDP-1,2-dihexadecanoylglycerol <=> CMP + Phosphatidylglycerophosphate dihexadecanoyl | cytosol | 2.7.8.5 | pgsA [PA14_30670] | -
phosphatidylglycerol phosphate phosphatase (n-C16:0) | H2O + Phosphatidylglycerophosphate dihexadecanoyl => Phosphate + H+ + Phosphatidylglycerol dihexadecanoyl | cytosol | 3.1.3.27 | pgpA [PA14_11470] | -
Phosphatidylglycerol synthase (n-C16:1) | Glycerol-3-phosphate + CDP-1,2-dihexadec-9-enoylglycerol <=> CMP + Phosphatidylglycerophosphate dihexadec-9-enoyl | cytosol | 2.7.8.5 | pgsA [PA14_30670] | -
phosphatidylglycerol phosphate phosphatase (n-C16:1) | H2O + Phosphatidylglycerophosphate dihexadec-9-enoyl => Phosphate + H+ + Phosphatidylglycerol dihexadec-9-enoyl | cytosol | 3.1.3.27 | pgpA [PA14_11470] | -
Phosphatidylglycerol synthase (n-C18:0) | Glycerol-3-phosphate + CDP-1,2-dioctadecanoylglycerol <=> CMP + Phosphatidylglycerophosphate dioctadecanoyl | cytosol | 2.7.8.5 | pgsA [PA14_30670] | -
phosphatidylglycerol phosphate phosphatase (n-C18:0) | H2O + Phosphatidylglycerophosphate dioctadecanoyl => Phosphate + H+ + Phosphatidylglycerol dioctadecanoyl | cytosol | 3.1.3.27 | pgpA [PA14_11470] | -
Phosphatidylglycerol synthase (n-C18:1) | Glycerol-3-phosphate + CDP-1,2-dioctadec-11-enoylglycerol <=> CMP + Phosphatidylglycerophosphate dioctadec-11-enoyl | cytosol | 2.7.8.5 | pgsA [PA14_30670] | -
phosphatidylglycerol phosphate phosphatase (n-C18:1) | H2O + Phosphatidylglycerophosphate dioctadec-11-enoyl => Phosphate + H+ + Phosphatidylglycerol dioctadec-11-enoyl | cytosol | 3.1.3.27 | pgpA [PA14_11470] | -
acyl-CoA:sn-glycerol-3-phosphate 1-O-acyltransferase | Glycerol-3-phosphate + Acyl-CoA => CoA + 2-Lysophosphatidate | cytosol | 2.3.1.15 | PA14_07580 or PA14_14860 or plsX [PA14_25640] | -
acyl-CoA:1-acyl-sn-glycerol-3-phosphate 2-O-acyltransferase | Acyl-CoA + 2-Lysophosphatidate => CoA + 1,2-diacyl-sn-glycerol 3-phosphate | cytosol | 2.3.1.51 | PA14_00060 | -
phosphatidate cytidylyltransferase reversible | CTP + H+ + 1,2-diacyl-sn-glycerol 3-phosphate <=> PPi + CDP-diacylglycerol | cytosol | 2.7.7.41 | cdsA [PA14_17120] | -
CDP-diacylglycerol:choline O-phosphatidyltransferase | Choline + CDP-diacylglycerol => CMP + Lecithin + H+ | cytosol | 2.7.8.24 | pcs [PA14_14110] | -
phospholipase D | H2O + Lecithin => Choline + 1,2-diacyl-sn-glycerol 3-phosphate | cytosol | 3.1.4.4 | pldA [PA14_18970] | -
CDP-Diacylglycerol synthetase (Ecoli) | CTP + 1,2-diacyl-sn-glycerol 3-phosphate => PPi + CDP-diacylglycerol | cytosol | 2.7.7.41 | cdsA [PA14_17120] or cdsA [PA14_31760] | -
Phosphatidylcholine cholinephosphohydrolase | H2O + Lecithin => Phosphocholine + 1,2-Diacyl-sn-glycerol + H+ | cytosol | 3.1.4.3 | plcN [PA14_21110] or plcH [PA14_53360] | -
Phosphocholine phosphohydrolase | H2O + Phosphocholine => Phosphate + Choline | cytosol | 3.1.3.75 | pchP [PA14_69870] | -
Glycerol-3-phosphate dehydrogenase (NADP) | NADPH + H+ + Glycerone-phosphate => NADP + Glycerol-3-phosphate | cytosol | 1.1.1.261, 1.1.1.94 | gpsA [PA14_43640] | -
Cardiolipin synthase (n-C16:0 16:1) | 2 pg160161 => clpn160161 + Glycerol | cytosol | 2.7.8.- | ybhO [PA14_36690] or cls [PA14_71220] | -
Cardiolipin synthase (n-C18:0 18:1) | 2 pg180181 => clpn180181 + Glycerol | cytosol | 2.7.8.- | ybhO [PA14_36690] or cls [PA14_71220] | -
Glycerophosphodiester phosphodiesterase (Glycerophosphoethanolamine) | H2O + Glycerophosphoethanolamine => Glycerol-3-phosphate + Aminoethanol | cytosol | 3.1.4.2, 3.1.4.46 | glpQ [PA14_04550] | -
Ethanolamine ammonia-lyase | Aminoethanol => NH3 + Acetaldehyde | cytosol | 4.3.1.7 | eutB [PA14_11770] and eutC [PA14_11760] | -
Glycerophosphodiester phosphodiesterase (Glycerophosphocholine) | H2O + Glycerophosphocholine => Glycerol-3-phosphate + Choline | cytosol | 3.1.4.2, 3.1.4.46 | glpQ [PA14_04550] | -
Phosphatidylserine syntase (n-C12:0) | L-Serine + CDP-1,2-didodecanoylglycerol => CMP + H+ + phosphatidylserine didodecanoyl | cytosol | 2.7.8.8 | pssA [PA14_62120] | -
Phosphatidylserine decarboxylase (n-C12:0) | 2 H+ + phosphatidylserine didodecanoyl <=> CO2 + phosphatidylethanolamine didodecanoyl | cytosol | 4.1.1.65 | psd [PA14_65500] | -
Phosphatidylserine syntase (n-C14:0) | L-Serine + CDP-1,2-ditetradecanoylglycerol => CMP + H+ + phosphatidylserine ditetradecanoyl | cytosol | 2.7.8.8 | pssA [PA14_62120] | -
Phosphatidylserine decarboxylase (n-C14:0) | 2 H+ + phosphatidylserine ditetradecanoyl <=> CO2 + phosphatidylethanolamine ditetradecanoyl | cytosol | 4.1.1.65 | psd [PA14_65500] | -
Phosphatidylserine syntase (n-C14:1) | L-Serine + CDP-1,2-ditetradec-7-enoylglycerol => CMP + H+ + phosphatidylserine ditetradec-7-enoyl | cytosol | 2.7.8.8 | pssA [PA14_62120] | -
Phosphatidylserine decarboxylase (n-C14:1) | 2 H+ + phosphatidylserine ditetradec-7-enoyl <=> CO2 + phosphatidylethanolamine ditetradec-7-enoyl | cytosol | 4.1.1.65 | psd [PA14_65500] | -
Phosphatidylserine syntase (n-C16:0) | L-Serine + CDP-1,2-dihexadecanoylglycerol => CMP + H+ + phosphatidylserine dihexadecanoyl | cytosol | 2.7.8.8 | pssA [PA14_62120] | -
Phosphatidylserine decarboxylase (n-C16:0) | 2 H+ + phosphatidylserine dihexadecanoyl <=> CO2 + phosphatidylethanolamine dihexadecanoyl | cytosol | 4.1.1.65 | psd [PA14_65500] | -
Phosphatidylserine syntase (n-C16:1) | L-Serine + CDP-1,2-dihexadec-9-enoylglycerol => CMP + H+ + phosphatidylserine dihexadec-9-enoyl | cytosol | 2.7.8.8 | pssA [PA14_62120] | -
Phosphatidylserine decarboxylase (n-C16:1) | 2 H+ + phosphatidylserine dihexadec-9-enoyl <=> CO2 + phosphatidylethanolamine dihexadec-9enoyl | cytosol | 4.1.1.65 | psd [PA14_65500] | -
Phosphatidylserine syntase (n-C18:0) | L-Serine + CDP-1,2-dioctadecanoylglycerol => CMP + H+ + phosphatidylserine dioctadecanoyl | cytosol | 2.7.8.8 | pssA [PA14_62120] | -
Phosphatidylserine decarboxylase (n-C18:0) | 2 H+ + phosphatidylserine dioctadecanoyl <=> CO2 + phosphatidylethanolamine dioctadecanoyl | cytosol | 4.1.1.65 | psd [PA14_65500] | -
Phosphatidylserine syntase (n-C18:1) | L-Serine + CDP-1,2-dioctadec-11-enoylglycerol => CMP + H+ + phosphatidylserine dioctadec-11-enoyl | cytosol | 2.7.8.8 | pssA [PA14_62120] | -
Phosphatidylserine decarboxylase (n-C18:1) | 2 H+ + phosphatidylserine dioctadec-11-enoyl <=> CO2 + phosphatidylethanolamine dioctadec-11-enoyl | cytosol | 4.1.1.65 | psd [PA14_65500] | -
anteisoheptadecanoyl-phosphatidylserine decarboxylase | 2 H+ + Dianteisoheptadecanoylphosphatidylserine <=> CO2 + Dianteisoheptadecanoylphosphatidylethanolamine | cytosol | 4.1.1.65 | psd [PA14_65500] | -
anteisopentadecanoyl-phosphatidylserine decarboxylase | 2 H+ + Dianteisopentadecanoylphosphatidylserine <=> CO2 + Dianteisopentadecanoylphosphatidylethanolamine | cytosol | 4.1.1.65 | psd [PA14_65500] | -
isoheptadecanoyl-phosphatidylserine decarboxylase | 2 H+ + Diisoheptadecanoylphosphatidylserine <=> CO2 + Diisoheptadecanoylphosphatidylethanolamine | cytosol | 4.1.1.65 | psd [PA14_65500] | -
isohexadecanoyl-phosphatidylserine decarboxylase | 2 H+ + Diisohexadecanoylphosphatidylserine <=> CO2 + Diisohexadecanoylphosphatidylethanolamine | cytosol | 4.1.1.65 | psd [PA14_65500] | -
isopentadecanoyl-phosphatidylserine decarboxylase | 2 H+ + Diisopentadecanoylphosphatidylserine <=> CO2 + Diisopentadecanoylphosphatidylethanolamine | cytosol | 4.1.1.65 | psd [PA14_65500] | -
isotetradecanoyl-phosphatidylserine decarboxylase | 2 H+ + Diisotetradecanoylphosphatidylserine <=> CO2 + Diisotetradecanoylphosphatidylethanolamine | cytosol | 4.1.1.65 | psd [PA14_65500] | -
phosphatidylserine decarboxylase | ps_BS => CO2 + Phosphatidylethanolamine | cytosol | 4.1.1.65 | psd [PA14_65500] | -
Phosphatidylethanolamine ethanolaminephosphohydrolase | H2O + Phosphatidylethanolamine => Phosphoethanolamine + 1,2-Diacyl-sn-glycerol | cytosol | 3.1.4.3 | plcN [PA14_21110] or plcH [PA14_53360] | -
ethanolamine-phosphate phosphate-lyase (deaminating; acetaldehyde-forming) | H2O + Phosphoethanolamine => Phosphate + NH3 + Acetaldehyde | cytosol | 4.2.3.2 | - | -
Phosphatidylserine decarboxylase (n-C16:0 16:1) | ps160161 + H+ => pe160161 + CO2 | cytosol | 4.1.1.65 | psd [PA14_65500] | -
Phosphatidylserine decarboxylase (n-C18:0 18:1) | ps180181 + H+ => pe180181 + CO2 | cytosol | 4.1.1.65 | psd [PA14_65500] | -
Acid:CoA ligase (AMP-forming) | ATP + CoA + Carboxylic acid => PPi + AMP + Acyl-CoA | cytosol | 6.2.1.2 | - | -
Acyl-CoA hydrolase | H2O + Acyl-CoA => CoA + Carboxylic acid + H+ | cytosol | 3.1.2.20 | - | -

Genes: glpD, glpD2, gpsA, PA14_34250, glpQ, ybhO, cls, eutB, eutC, pgsA, pldA, cdsA, pcs, pgpA, pssA, psd, plcN, plcH, PA14_07580, PA14_14860, plsX, PA14_00060, pchP